# Protein AMBP (gene AMBP, UniProt P02760, HMDBP01676, locus 9q32-q33); also called Alpha-1 microglycoprotein, Alpha-1-microglobulin, Bikunin, Complex-forming glycoprotein heterogeneous in charge, EDC1, HI-30, ITI-LC, Inter-alpha-trypsin inhibitor light chain, Protein HC, Trypstatin, Uronic-acid-rich protein

Organism: Homo sapiens
EC: 1.6.2.-
Location: Secreted
General function: Involved in transporter activity
Specific function: Trypstatin is a trypsin inhibitor
Domains: Lipocalin (PF00061), Kunitz_BPTI (PF00014)

## Associated metabolites
Calcium; Heme

## Gene Ontology
Function: peptidase inhibitor activity; endopeptidase inhibitor activity; serine-type endopeptidase inhibitor activity; enzyme inhibitor activity; enzyme regulator activity; binding; transporter activity
Process: establishment of localization; transport

## References
PMID 14702039, PMID 15489334, PMID 15164053, PMID 2428011, PMID 2430261, PMID 1708673, PMID 1696200, PMID 6198962, PMID 6164372, PMID 7506257, PMID 2408638, PMID 1469060, PMID 1898736, PMID 7682553, PMID 7676539, PMID 7513643, PMID 6171497, PMID 3890890, PMID 1694784, PMID 1714898, PMID 10631976, PMID 15452109, PMID 15037615, PMID 16140784, PMID 9566199, PMID 11058759